Serotonin receptor 4/6/7 and NR3C signaling (part 2 of 2)
Organism: Bos taurus. WikiPathways WP3272.
This pathway was inferred from Homo sapiens pathway WP734 with a 86.0% conversion rate.
Classified as: neuron; serotonin signaling pathway

37. MAP2K2 is required for MAPK1 (Prot Modification MAP2K2 --+> MAPK1; 12225966 (Tissue: muscle) We have recently reported that inhibition of muscle MAPKK1/2 (MEK1/2) abolishes isoproterenol-stimulated NKCC activity and ERK1/2 phosphorylation ( 31 ). 12393899 (Tissue: cortex, CellType: neural) To inhibit the ERK1/2 pathway, we applied PD98059, an inhibitor of MKK1 and MKK2 ( 30 ), which are upstream kinases that phosphorylate and activate ERK1/2.; PMID 12225966, 12393899)
38. HTR6 is linked to GNAS (Binding GNAS ---- HTR6; 9651336 Subtypes 5-HT 6 and 5-HT 7 couple to stimulation of adenylyl cyclases through G s and display high affinities for antipsychotic and antidepressant drugs.; PMID 9651336)
39. HTR7 is linked to GNAS (Binding GNAS ---- HTR7; 9651336 Subtypes 5-HT 6 and 5-HT 7 couple to stimulation of adenylyl cyclases through G s and display high affinities for antipsychotic and antidepressant drugs. 16189297 The insensitivity of the high-affinity agonist binding of the human 5-HT 7 receptor to the destabilizing effect of guanine nucleotides (Alberts et al., 2001 ; Krobert et al., 2001 ) is another indication the 5-HT 7 receptor and Ga s protein form a tight complex.; PMID 9651336, 16189297)

Genes and proteins (19): BRAF, HTR7, SRF, ELK4, EGR1, HTR6, GNAS, ATF1, MAP2K2, MAPK3, CREB1, MAPK1, MAP2K1, RPS6KA5, NR3C1, RAP1A, MAPKAPK2, ELK1, HTR4

Metabolites: Cyclic AMP, serotonin

Notes on components:
- BRAF: v-raf murine sarcoma viral oncogene homolog B1
- HTR7: 5-hydroxytryptamine (serotonin) receptor 7
- ADCY: Adenylate cyclase
- SRF: serum response factor
- ELK4: ETS domain-containing protein Elk-4 (SRF accessory protein 1)
- EGR1: early growth response protein
- HTR6: 5-hydroxytryptamine (serotonin) receptor 6
- GNAS: GNAS (guanine nucleotide binding protein, alpha stimulating)
- ATF1: activating transcription factor 1
- MAP2K2: mitogen activated protein kinase kinase 2
- MAPK3: mitogen activated protein kinase 3
- CREB1: cAMP response element-binding protein 1
- MAPK1: mitogen activated protein kinase 1
- MAP2K1: mitogen activated protein kinase kinase 1
- RPS6KA5: ribosomal protein S6 kinase, polypeptide 5
- RPS6K: ribosomal protein S6 kinase
- GR-A (NR3C1): nuclear receptor, subfamily 3, group C, member 1
- PKA: cAMP-dependent protein kinase, protein kinase A
- RAP1A: RAS-related protein-1a
- MAPKAPK2: MAP kinase-activated protein kinase 2
- ELK1: ELK1, member of ETS oncogene family
- HTR4: 5 hydroxytryptamine (serotonin) receptor 4
References:
- Tan Y et al. (1996) FGF and stress regulate CREB and ATF-1 via a pathway involving p38 MAP kinase and MAPKAP kinase-2. EMBO J. PMID 8887554
- Chen DB et al. (1998) Prostaglandin F2alpha stimulates the Raf/MEK1/mitogen-activated protein kinase signaling cascade in bovine luteal cells. Endocrinology. PMID 9724043
- Azuma N et al. (2001) Role of p38 MAP kinase in endothelial cell alignment induced by fluid shear stress. Am J Physiol Heart Circ Physiol. PMID 11123233
- Sung JY et al. (2001) Basic fibroblast growth factor-induced activation of novel CREB kinase during the differentiation of immortalized hippocampal cells. J Biol Chem. PMID 11278709
- Yang E et al. (2003) Independent and cooperative activation of chromosomal c-fos promoter by STAT3. J Biol Chem. PMID 12600988
- Ino H et al. (2001) Cyclin-dependent kinase 4 and cyclin D1 are required for excitotoxin-induced neuronal cell death in vivo. J Neurosci. PMID 11487632
- Barry OP et al. (2001) Constitutive ERK1/2 activation in esophagogastric rib bone marrow micrometastatic cells is MEK-independent. J Biol Chem. PMID 11297525
- Lindecke A et al. (2006) Long-term depression activates transcription of immediate early transcription factor genes: involvement of serum response factor/Elk-1. Eur J Neurosci. PMID 16903857
- Szyf M et al. (2005) Maternal programming of steroid receptor expression and phenotype through DNA methylation in the rat. Front Neuroendocrinol. PMID 16303171
- Hannan RD et al. (1995) Regulation of rDNA transcription factors during cardiomyocyte hypertrophy induced by adrenergic agents. J Biol Chem. PMID 7713937
- Syu LJ et al. (1997) Inducible expression of a mutant form of MEK1 in Swiss 3T3 cells. J Cell Biochem. PMID 9361191
- Coxon PY et al. (2003) MAPK-activated protein kinase-2 participates in p38 MAPK-dependent and ERK-dependent functions in human neutrophils. Cell Signal. PMID 14499342
- Prat AG et al. (1993) Vasopressin and protein kinase A activate G protein-sensitive epithelial Na+ channels. Am J Physiol. PMID 8393279
- Barberis L et al. (2000) Distinct roles of the adaptor protein Shc and focal adhesion kinase in integrin signaling to ERK. J Biol Chem. PMID 10976102
- Hassler M et al. (2001) The B-box dominates SAP-1-SRF interactions in the structure of the ternary complex. EMBO J. PMID 11406578
- Hatakeyama M et al. (2004) Transformation potency of ErbB heterodimer signaling is determined by B-Raf kinase. Oncogene. PMID 15064721
- Kapoor GS et al. (2003) pp90RSK- and protein kinase C-dependent pathway regulates p42/44MAPK-induced LDL receptor transcription in HepG2 cells. J Lipid Res. PMID 12562867
- Graf K et al. (1997) Mitogen-activated protein kinase activation is involved in platelet-derived growth factor-directed migration by vascular smooth muscle cells. Hypertension. PMID 9039124
- Yan Z et al. (1999) Cholera toxin induces tumor necrosis factor alpha production in human monocytes. Mol Cell Biol Res Commun. PMID 10542136
- Guha M et al. (2001) Lipopolysaccharide activation of the MEK-ERK1/2 pathway in human monocytic cells mediates tissue factor and tumor necrosis factor alpha expression by inducing Elk-1 phosphorylation and Egr-1 expression. Blood. PMID 11520792
- Vermeulen L et al. (2003) Transcriptional activation of the NF-kappaB p65 subunit by mitogen- and stress-activated protein kinase-1 (MSK1). EMBO J. PMID 12628924
- Tao J et al. (1996) Stimulation of stress-activated protein kinase and p38 HOG1 kinase in murine keratinocytes following photodynamic therapy with benzoporphyrin derivative. J Biol Chem. PMID 8900202
- Russell DL et al. (2003) Egr-1 induction in rat granulosa cells by follicle-stimulating hormone and luteinizing hormone: combinatorial regulation by transcription factors cyclic adenosine 3',5'-monophosphate regulatory element binding protein, serum response factor, sp1,and early growth response factor-1. Mol Endocrinol. PMID 12554779
- Berruti G (2000) A novel rap1/B-Raf/14-3-3 theta protein complex is formed in vivo during the morphogenetic differentiation of postmeiotic male germ cells. Exp Cell Res. PMID 10854065
- Banihashemi B et al. (2002) Dopamine-D2S receptor inhibition of calcium influx, adenylyl cyclase, and mitogen-activated protein kinase in pituitary cells: distinct Galpha and Gbetagamma requirements. Mol Endocrinol. PMID 12351703
- Zhou B et al. (2002) The activity of the extracellular signal-regulated kinase 2 is regulated by differential phosphorylation in the activation loop. J Biol Chem. PMID 11839761
- Winzen R et al. (1999) The p38 MAP kinase pathway signals for cytokine-induced mRNA stabilization via MAP kinase-activated protein kinase 2 and an AU-rich region-targeted mechanism. EMBO J. PMID 10487749
- Lee HJ et al. (1995) Transcriptional activation of egr-1 by granulocyte-macrophage colony-stimulating factor but not interleukin 3 requires phosphorylation of cAMP response element-binding protein (CREB) on serine 133. J Biol Chem. PMID 7608156
- Gao X et al. (2005) Copper and zinc inhibit Galphas function: a nucleotide-free state of Galphas induced by Cu2+ and Zn2+. J Biol Chem. PMID 15546818
- Ravanti L et al. (1999) Induction of collagenase-3 (MMP-13) expression in human skin fibroblasts by three-dimensional collagen is mediated by p38 mitogen-activated protein kinase. J Biol Chem. PMID 9891015
- Chen KD et al. (1998) Involvement of p38 mitogen-activated protein kinase signaling pathway in the rapid induction of the 78-kDa glucose-regulated protein in 9L rat brain tumor cells. J Biol Chem. PMID 9422727
- Bourdon DM et al. (2000) Identification of the adenylyl cyclase-activating 5-hydroxytryptamine receptor subtypes expressed in the rat submandibular gland. Br J Pharmacol. PMID 10781004
- Chung KC et al. (2001) Intracellular calcium mobilization induces immediate early gene pip92 via Src and mitogen-activated protein kinase in immortalized hippocampal cells. J Biol Chem. PMID 11053438
- Bai XC et al. (2004) Oxidative stress inhibits osteoblastic differentiation of bone cells by ERK and NF-kappaB. Biochem Biophys Res Commun. PMID 14715266
- Bandyopadhyay G et al. (2001) Glucose activates protein kinase C-zeta /lambda through proline-rich tyrosine kinase-2, extracellular signal-regulated kinase, and phospholipase D: a novel mechanism for activating glucose transporter translocation. J Biol Chem. PMID 11463795
- Jeon SH et al. (2007) The PKA/CREB pathway is closely involved in VEGF expression in mouse macrophages. Mol Cells. PMID 17464208
- Brunet A et al. (1999) Nuclear translocation of p42/p44 mitogen-activated protein kinase is required for growth factor-induced gene expression and cell cycle entry. EMBO J. PMID 9927426
- Dillon TJ et al. (2003) Ectopic B-Raf expression enhances extracellular signal-regulated kinase (ERK) signaling in T cells and prevents antigen-presenting cell-induced anergy. J Biol Chem. PMID 12855697
- Ben-Levy R et al. (1995) Identification of novel phosphorylation sites required for activation of MAPKAP kinase-2. EMBO J. PMID 8846784
- Waas WF et al. (2002) Transient protein-protein interactions and a random-ordered kinetic mechanism for the phosphorylation of a transcription factor by extracellular-regulated protein kinase 2. J Biol Chem. PMID 11812784
- Vasilevskaya IA et al. (1999) Effects of geldanamycin on signaling through activator-protein 1 in hypoxic HT29 human colon adenocarcinoma cells. Cancer Res. PMID 10463587
- Yung Y et al. (2001) Altered regulation of ERK1b by MEK1 and PTP-SL and modified Elk1 phosphorylation by ERK1b are caused by abrogation of the regulatory C-terminal sequence of ERKs. J Biol Chem. PMID 11463794
- Baker LP et al. (1998) Stimulation of type 1 and type 8 Ca2+/calmodulin-sensitive adenylyl cyclases by the Gs-coupled 5-hydroxytryptamine subtype 5-HT7A receptor. J Biol Chem. PMID 9651336
- Bélanger LF et al. (2003) Mek2 is dispensable for mouse growth and development. Mol Cell Biol. PMID 12832465
- New L et al. (2003) Regulation of PRAK subcellular location by p38 MAP kinases. Mol Biol Cell. PMID 12808055
- Schoenbaum G et al. (1999) Neural encoding in orbitofrontal cortex and basolateral amygdala during olfactory discrimination learning. J Neurosci. PMID 10024371
- Venkatasubbarao K et al. (2005) Farnesyl transferase inhibitor (R115777)-induced inhibition of STAT3(Tyr705) phosphorylation in human pancreatic cancer cell lines require extracellular signal-regulated kinases. Cancer Res. PMID 15805288
- Gosmanov AR et al. (2002) Duality of G protein-coupled mechanisms for beta-adrenergic activation of NKCC activity in skeletal muscle. Am J Physiol Cell Physiol. PMID 12225966
- Silverman E et al. (2004) Activation of p90 Rsk1 is sufficient for differentiation of PC12 cells. Mol Cell Biol. PMID 15572664
- Ryder JW et al. (2000) Effect of contraction on mitogen-activated protein kinase signal transduction in skeletal muscle. Involvement Of the mitogen- and stress-activated protein kinase 1. J Biol Chem. PMID 10625698
- Li QJ et al. (2000) Novel nuclear target for thrombin: activation of the Elk1 transcription factor leads to chemokine gene expression. Blood. PMID 11090049
- Chibalin AV et al. (1993) Phosphorylation of the Na,K-ATPase by Ca,phospholipid-dependent and cAMP-dependent protein kinases. Mapping of the region phosphorylated by Ca,phospholipid-dependent protein kinase. J Bioenerg Biomembr. PMID 8382677
- Casper-Lindley C et al. (2002) Direct biochemical evidence for type III secretion-dependent translocation of the AvrBs2 effector protein into plant cells. Proc Natl Acad Sci U S A. PMID 12060777
- Rossant CJ et al. (1999) Corticotropin-releasing factor type 1 and type 2alpha receptors regulate phosphorylation of calcium/cyclic adenosine 3',5'-monophosphate response element-binding protein and activation of p42/p44 mitogen-activated protein kinase. Endocrinology. PMID 10098484
- Shi CS et al. (1999) TNF-mediated activation of the stress-activated protein kinase pathway: TNF receptor-associated factor 2 recruits and activates germinal center kinase related. J Immunol. PMID 10477597
- Sanna B et al. (2005) Direct and indirect interactions between calcineurin-NFAT and MEK1-extracellular signal-regulated kinase 1/2 signaling pathways regulate cardiac gene expression and cellular growth. Mol Cell Biol. PMID 15657416
- Wall NR et al. (2001) Mitogen-activated protein kinase is required for bryostatin 1-induced differentiation of the human acute lymphoblastic leukemia cell line Reh. Cell Growth Differ. PMID 11751459
- Vossler MR et al. (1997) cAMP activates MAP kinase and Elk-1 through a B-Raf- and Rap1-dependent pathway. Cell. PMID 9094716
- Enarsson M et al. (2002) Extracellular signal-regulated protein kinase signaling is uncoupled from initial differentiation of central nervous system stem cells to neurons. Mol Cancer Res. PMID 12496361
- Huber-Lang MS et al. (2002) Complement-induced impairment of innate immunity during sepsis. J Immunol. PMID 12218141
- Gupta P et al. (2002) ATF1 phosphorylation by the ERK MAPK pathway is required for epidermal growth factor-induced c-jun expression. J Biol Chem. PMID 12414794
- Andressen KW et al. (2006) Activation of adenylyl cyclase by endogenous G(s)-coupled receptors in human embryonic kidney 293 cells is attenuated by 5-HT(7) receptor expression. Mol Pharmacol. PMID 16189297
- Wesselborg S et al. (1997) Activation of transcription factor NF-kappaB and p38 mitogen-activated protein kinase is mediated by distinct and separate stress effector pathways. J Biol Chem. PMID 9139689
- Weaver IC et al. (2004) Epigenetic programming by maternal behavior. Nat Neurosci. PMID 15220929
- Papin C et al. (1998) Modulation of kinase activity and oncogenic properties by alternative splicing reveals a novel regulatory mechanism for B-Raf. J Biol Chem. PMID 9733801
- Chen JK et al. (2001) Dmrt1 expression is regulated by follicle-stimulating hormone and phorbol esters in postnatal Sertoli cells. Endocrinology. PMID 11181532
- Paine E et al. (2000) Arachidonic acid activates mitogen-activated protein (MAP) kinase-activated protein kinase 2 and mediates adhesion of a human breast carcinoma cell line to collagen type IV through a p38 MAP kinase-dependent pathway. J Biol Chem. PMID 10753939
- Krump E et al. (1997) Chemotactic peptide N-formyl-met-leu-phe activation of p38 mitogen-activated protein kinase (MAPK) and MAPK-activated protein kinase-2 in human neutrophils. J Biol Chem. PMID 8995385
- Tanimura S et al. (2002) Prolonged nuclear retention of activated extracellular signal-regulated kinase 1/2 is required for hepatocyte growth factor-induced cell motility. J Biol Chem. PMID 12032150
- Chu CT et al. (2004) Oxidative neuronal injury. The dark side of ERK1/2. Eur J Biochem. PMID 15153095
- Hetman M et al. (2002) ERK1/2 antagonizes glycogen synthase kinase-3beta-induced apoptosis in cortical neurons. J Biol Chem. PMID 12393899
- Traub O et al. (1997) PKC-epsilon is required for mechano-sensitive activation of ERK1/2 in endothelial cells. J Biol Chem. PMID 9395450
- Andrews MH et al. (2004) Developmental regulation of the 5-HT7 serotonin receptor and transcription factor NGFI-A in the fetal guinea-pig limbic system: influence of GCs. J Physiol. PMID 14724213
- Suzaki Y et al. (2002) Hydrogen peroxide stimulates c-Src-mediated big mitogen-activated protein kinase 1 (BMK1) and the MEF2C signaling pathway in PC12 cells: potential role in cell survival following oxidative insults. J Biol Chem. PMID 11782488
- Hindley A et al. (2002) Extracellular signal regulated kinase (ERK)/mitogen activated protein kinase (MAPK)-independent functions of Raf kinases. J Cell Sci. PMID 11950876
- Ahmed I et al. (2003) Transactivation of the epidermal growth factor receptor mediates parathyroid hormone and prostaglandin F2 alpha-stimulated mitogen-activated protein kinase activation in cultured transgenic murine osteoblasts. Mol Endocrinol. PMID 12738761
- Rolli M et al. (1999) Stress-induced stimulation of early growth response gene-1 by p38/stress-activated protein kinase 2 is mediated by a cAMP-responsive promoter element in a MAPKAP kinase 2-independent manner. J Biol Chem. PMID 10391889
- Millan MJ et al. (2001) Selective blockade of neurokinin (NK)(1) receptors facilitates the activity of adrenergic pathways projecting to frontal cortex and dorsal hippocampus in rats. J Neurochem. PMID 11259513
- Duan WR et al. (2002) GnRH regulates early growth response protein 1 transcription through multiple promoter elements. Mol Endocrinol. PMID 11818496
- Ebina T et al. (1997) Conformation-dependent activation of type II adenylyl cyclase by protein kinase C. J Cell Biochem. PMID 9057106
- Singh RP et al. (2002) Silymarin inhibits growth and causes regression of established skin tumors in SENCAR mice via modulation of mitogen-activated protein kinases and induction of apoptosis. Carcinogenesis. PMID 11895866
- Sutcliffe JG (2001) Open-system approaches to gene expression in the CNS. J Neurosci. PMID 11606615
- Obara S et al. (1991) Evidence for the endogenous GTP-dependent ADP-ribosylation of the alpha-subunit of the stimulatory guanyl-nucleotide-binding protein concomitant with an increase in basal adenylyl cyclase activity in chicken spleen cell membrane. Eur J Biochem. PMID 1908778
- Tokunou T et al. (2001) cAMP response element-binding protein mediates thrombin-induced proliferation of vascular smooth muscle cells. Arterioscler Thromb Vasc Biol. PMID 11701463
- Engel K et al. (1995) Constitutive activation of mitogen-activated protein kinase-activated protein kinase 2 by mutation of phosphorylation sites and an A-helix motif. J Biol Chem. PMID 7592979
- Morgan MA et al. (2001) Cell-cycle-dependent activation of mitogen-activated protein kinase kinase (MEK-1/2) in myeloid leukemia cell lines and induction of growth inhibition and apoptosis by inhibitors of RAS signaling. Blood. PMID 11238126
- Peters EP et al. (1991) A pyruvate-stimulated adenylate cyclase has a sequence related to the fes/fps oncogenes and to eukaryotic cyclases. Mol Microbiol. PMID 1683468
- Pomerance M et al. (2000) Thyroid-stimulating hormone and cyclic AMP activate p38 mitogen-activated protein kinase cascade. Involvement of protein kinase A, rac1, and reactive oxygen species. J Biol Chem. PMID 11006268
- Morrison PF et al. (1999) Quinolinic acid is extruded from the brain by a probenecid-sensitive carrier system: a quantitative analysis. J Neurochem. PMID 10217295
- Pindon A et al. (2002) Differences in signal transduction of two 5-HT4 receptor splice variants: compound specificity and dual coupling with Galphas- and Galphai/o-proteins. Mol Pharmacol. PMID 11752209
- López Bernal A et al. (1995) Parturition: activation of stimulatory pathways or loss of uterine quiescence? Adv Exp Med Biol. PMID 8713997
- Eblen ST et al. (2002) Rac-PAK signaling stimulates extracellular signal-regulated kinase (ERK) activation by regulating formation of MEK1-ERK complexes. Mol Cell Biol. PMID 12167697
- Chrestensen CA et al. (2004) MAPKAP kinase 2 phosphorylates tristetraprolin on in vivo sites including Ser178, a site required for 14-3-3 binding. J Biol Chem. PMID 14688255
- Budnik LT et al. (2003) Lysophosphatidic acid signals through mitogen-activated protein kinase-extracellular signal regulated kinase in ovarian theca cells expressing the LPA1/edg2-receptor: involvement of a nonclassical pathway? Mol Endocrinol. PMID 12730329
- Saji M et al. (1994) An in vitro model of thyroid neoplasia: permanently transfected FRTL-5 cells with thyroglobulin promoter-cholera toxin A1 subunit minigene. Surgery. PMID 7985086
- Mitchell J et al. (1997) Dexamethasone increases G alpha q-11 expression and hormone-stimulated phospholipase C activity in UMR-106-01 cells. Am J Physiol. PMID 9316442
- Sananbenesi F et al. (2002) Phosphorylation of hippocampal Erk-1/2, Elk-1, and p90-Rsk-1 during contextual fear conditioning: interactions between Erk-1/2 and Elk-1. Mol Cell Neurosci. PMID 12498787
- Janknecht R et al. (1997) Convergence of MAP kinase pathways on the ternary complex factor Sap-1a. EMBO J. PMID 9130707
- Monno S et al. (2000) Insulin-like growth factor I activates c-Jun N-terminal kinase in MCF-7 breast cancer cells. Endocrinology. PMID 10650934
- Heidenreich O et al. (1999) MAPKAP kinase 2 phosphorylates serum response factor in vitro and in vivo. J Biol Chem. PMID 10318869
- Papin C et al. (1995) B-Raf protein isoforms interact with and phosphorylate Mek-1 on serine residues 218 and 222. Oncogene. PMID 7731720
- Bading H (2000) Transcription-dependent neuronal plasticity the nuclear calcium hypothesis. Eur J Biochem. PMID 10951185
- Lum H et al. (2001) Oxidant stress and endothelial cell dysfunction. Am J Physiol Cell Physiol. PMID 11245588
- Mo Y et al. (2001) Crystal structure of a ternary SAP-1/SRF/c-fos SRE DNA complex. J Mol Biol. PMID 11846562
- Bakovic M et al. (2003) Oncogenic Ha-Ras transformation modulates the transcription of the CTP:phosphocholine cytidylyltransferase alpha gene via p42/44MAPK and transcription factor Sp3. J Biol Chem. PMID 12584202
- Soroka V et al. (2002) Induction of neuronal differentiation by a peptide corresponding to the homophilic binding site of the second Ig module of the neural cell adhesion molecule. J Biol Chem. PMID 11983682